betaine aldehyde
Mus musculus, Comparative Toxicogenomics Database, MeSH C026820

Effects on cell and tissue processes:
- [Glucose affects amine metabolic process] which results in decreased abundance of betaine aldehyde, in Islets of Langerhans (PMID 40638403)
- [[Glucose co-treated with imeglimin] affects amine metabolic process] which results in decreased abundance of betaine aldehyde, in Islets of Langerhans (PMID 40638403)
